Relations of Homo sapiens ALX4 in Comparative Toxicogenomics Database, through Pathway Commons

ALX4 is affected by 2,3,7,8-tetrachlorodibenzodioxine [PMID 21296121]; 5-aza-2'-deoxycytidine [PMID 24037716]; Aflatoxin B2 alpha [PMID 30157460]; Arsenic Trioxide [PMID 20458559]; N(alpha)-methyl-L-tryptophan [PMID 31054353]; aflatoxin B1 [PMID 30157460]; arsenite(3-) [PMID 23974009]; benzo[a]pyrene [PMID 27901495]; benzo[e]pyrene [PMID 30157460]; bisphenol A [PMID 31601247]; butanal [PMID 26079696]; cadmium atom [PMID 33559965]; diazinon [PMID 22964155]; fonofos [PMID 22847954]; formaldehyde [PMID 28937961]; iron dichloride [PMID 35984750]; methapyrilene [PMID 30157460]; parathion [PMID 22847954]; terbufos [PMID 22847954]; triclosan [PMID 30510588].